# transcription factor CON7
KEGG ortholog K21455
Symbol: CON7

[Functional classification]
* KEGG Orthology (KO) > Brite Hierarchies > Protein families: genetic information processing > Transcription factors
* Transcription factors > Eukaryotic type > Zinc finger > Cys2His2 others

[References]
* Odenbach D et al. The transcription factor Con7p is a central regulator of infection-related morphogenesis in the rice blast fungus Magnaporthe grisea. Mol Microbiol 64:293-307 (2007) PMID:17378924
